SdhR regulon
Methylibium petroleiphilum PM1, RegPrecise 3

Biological process: Tricarboxylic acid cycle
Regulator family: GntR/Others
Regulator locus tag: Mpe_A2171
Regulog: SdhR - Comamonadaceae
Regulator type: Transcription factor
Size: 10 genes in 3 operons
Method: comparative genomics reconstruction; positions are relative to the first gene's start codon

Regulated operons:
Operon sdhR-sdhC-sdhD-sdhA-sdhB-COG2938-gltA
  Site: TCTTATGTCTTATATAAGACATCTTT at -74 (score 7.4)
  sdhR (Mpe_A2171): Transcriptional regulator of TCA cycle, GntR family
  sdhC (Mpe_A2170): Succinate dehydrogenase cytochrome b-556 subunit
  sdhD (Mpe_A2169): Succinate dehydrogenase hydrophobic membrane anchor protein
  sdhA (Mpe_A2168): Succinate dehydrogenase flavoprotein subunit (EC 1.3.99.1)
  sdhB (Mpe_A2167): Succinate dehydrogenase iron-sulfur protein (EC 1.3.99.1)
  COG2938 (Mpe_A2166): succinate dehydrogenase iron-sulfur subunit
  gltA (Mpe_A2165): Citrate synthase (si) (EC 2.3.3.1)
Operon mdh-Mpe_A2173
  Site: AAAGATGTCTTATATAAGACATAAGA at -152 (score 7.4)
  mdh (Mpe_A2172): Malate dehydrogenase (EC 1.1.1.37)
  Mpe_A2173: Citrate lyase beta chain (EC 4.1.3.6)
Operon aceA
  Site: ATAGAAGTCTTATATAAGATAGAAGT at -103 (score 6)
  aceA (Mpe_A1889): Isocitrate lyase (EC 4.1.3.1)
